# Akr1c13, aldo-keto reductase family 1, member C13 (Mus musculus)

Lipid-related gene in the LIPID MAPS Proteome Database (LMP000638). Gene ID 27384. UniProt Q571M4.

Synonyms: mKIAA4014
Map Location: 13 A1 13
GO function: aldo-keto reductase (NADP) activity (ISS)
GO process: xenobiotic metabolic process (TAS)
Domains: Aldo/keto reductase; Aldo/keto reductase subgroup; Aldo/keto reductase, conserved site; NADP-dependent oxidoreductase domain